Malonyl-CoA biosynthesis in Yersinia pseudotuberculosis serotype O:1b (strain IP 31758)

Class: Lipid metabolism

Sub-pathway: malonyl-CoA from acetyl-CoA
Step 1 of 1: Acetyl-coenzyme A carboxylase carboxyl transferase subunit alpha, gene accA (YpsIP31758_1029), UniProt A7FFI5, EC 2.1.3.15
  N(6)-carboxybiotinyl-L-lysyl-[protein] + acetyl-CoA = N(6)-biotinyl-L-lysyl-[protein] + malonyl-CoA [RHEA:54728]
  Location: Cytoplasm
  Function: Component of the acetyl coenzyme A carboxylase (ACC) complex. First, biotin carboxylase catalyzes the carboxylation of biotin on its carrier protein (BCCP) and then the CO(2) group is transferred by the carboxyltransferase to acetyl-CoA to form malonyl-CoA.
  Evidence for the pathway: by sequence model
Step 1 of 1: Acetyl-coenzyme A carboxylase carboxyl transferase subunit beta, gene accD (YpsIP31758_1422), UniProt A7FGM3, EC 2.1.3.15
  N(6)-carboxybiotinyl-L-lysyl-[protein] + acetyl-CoA = N(6)-biotinyl-L-lysyl-[protein] + malonyl-CoA [RHEA:54728]
  Cofactors: Zn(2+)
  Location: Cytoplasm
  Function: Component of the acetyl coenzyme A carboxylase (ACC) complex. Biotin carboxylase (BC) catalyzes the carboxylation of biotin on its carrier protein (BCCP) and then the CO(2) group is transferred by the transcarboxylase to acetyl-CoA to form malonyl-CoA.
  Evidence for the pathway: by sequence model
